Reaction: Ciliary neurotrophic factor receptor alpha + JAK-1 <-> Receptor JAK complex (SABIO-RK)

Mus musculus: enzyme, Cntfr (O88507), Jak1 (P52332), Jak1 (P52332), Cntfr (O88507). Source: Control mechanism of JAK/STAT signal transduction pathway (PMID 12527385).
  Ciliary neurotrophic factor receptor alpha + JAK-1 => Receptor JAK complex; tissue liver; unimolecular rate constant 0.05 s^-1, concentration(JAK) 1.2e-08 M, bimolecular rate constant 1e+08 M^-1 s^-1, concentration(R) 1.2e-08 M